Gjb6 (MGI:MGI:107588)
GO-CAM causal activity model. Organism: Mus musculus.

Annotated activities:
- Gjb6 acts causally upstream of or within ear morphogenesis [PMID 12490528]
- Gjb6 acts causally upstream of or within sensory perception of sound [PMID 12490528]
- Gjb6 has protein binding; input Gjb2 [PMID 14595769]
Other statements:
- Gjb6 (located in gap junction (part of cochlea)) [PMID 24590285]
- Gjb6 (located in gap junction (part of luminal epithelial cell of mammary gland)) [PMID 20089884]
- Gjb6 (located in gap junction) [PMID 14595769]